Subunit: MAP2K2
Organism: Homo sapiens

Complexes listed under this subunit:
1. MAP2K2 x2 [PDB; PDB:1s9i]